KM_26828065_SIW14
Organism: Saccharomyces cerevisiae S288C
Type: Gene Ontology causal activity model
Gene products: SIW14

Activities:
1. inositol-5-diphosphate-1,2,3,4,6-pentakisphosphate diphosphatase activity, enabled by SIW14 [direct assay: PMID 26828065]
   part of: diphosphoinositol polyphosphate metabolic process [PMID 26828065]